A compound

## Properties
Formula: C11H15NO3
Exact mass: 209.1052
Mol weight: 209.24

## Classification
Narcotics and psychotropics in Japan [br08308.html] > Narcotics by Cabinet Order Article 1 (163 substances)

The compound described above: 3,4-Methylenedioxy-N-hydroxy-N-methylamphetamine
KEGG compound C22806
Also called: N-Methyl-N-[1-(3,4-methylenedioxyphenyl)propan-2-yl]hydroxylamine; N-Hydroxy MDMA

## Cross-references
CAS: 214414-88-7
PubChem: 497620161
